Possible Homo sapiens genes, matched automatically to the figure's text: APC, CTNNB1, BAD, CASP9, RALGDS, RHO, CASP3, MSH2, DCC, SMAD2, SMAD3, SMAD4, MSH6, BCL2

Caption: Genes involved in Wnt, PI3K‐Akt, MAPK, TGF‐β, microsatellite instability, and p53 signaling pathways were differentially expressed during developmental BA. Hepatobiliary transcriptomes at four landmark stages during developmental BA (M0, M2, M5, and JV) were analyzed with KEGG pathway mapping. Genes up‐regulated are highlighted in red, whereas genes down‐regulated are highlighted in green. Genes showing both red and green are up‐regulated or down‐regulated at different developmental stages. Dashed lines represent intermediate signaling steps omitted in the diagram. Abbreviations: APC, adenomatous polyposis coli protein; APPL, adaptor protein, phosphotyrosine interacting with PH domain and leucine zipper 1; Bad, BCL2 associated agonist of cell death; BAX, BCL2 associated X; CASP, caspase; DCC, deleted in colorectal carcinoma; GSK‐3β, glycogen synthase kinase 3β; M0, larval stage; LEF, lymphoid enhancer binding factor; M2, metamorphic stage 2; M5, metamorphic stage 5; MSI, microsatellite instability; +p, phosphorylation; RalGDS, Ral guanine nucleotide dissociation stimulator; TCF, transcription factor.
Paper: TGF‐β Signaling Plays a Pivotal Role During Developmental Biliary Atresia in Sea Lamprey (Petromyzon marinus). Yu‐Wen Chung‐Davidson, et al. Hepatol Commun. 2020 Feb;4(2):219-234. PMC6996360, F2
Pathway figure: Genes involved in Wnt, PI3K‐Akt, MAPK, TGF‐B, microsatellite instability, and p53 signaling pathways were differentially expressed during developmental BA
